MAP1LC3B (Homo sapiens): relations recorded in PhosphoSitePlus

MAP1LC3B has its phosphorylation controlled by NEK9 [PMID 31857374, 34146484]; PRKCZ [PMID 31857374, 34146484]; STK3 [PMID 31857374, 34146484]; STK4 [PMID 31857374, 34146484].